A lipid-related gene of Macaca mulatta (LIPID MAPS Proteome Database).

Together, these records describe PCCA, propionyl CoA carboxylase, alpha polypeptide (Macaca mulatta).